# ATP5F1A (ATP synthase F1 subunit alpha)

Organism: Homo sapiens
Source: PhosphoSitePlus regulatory sites

Modified sites with a known effect (4):
- Y243 phosphorylation: SDEKKKLyCIYVAIG | domain ATP-synt_ab | function: molecular association, regulation; phosphorylation | process: carcinogenesis, induced; cell growth, induced; apoptosis, inhibited; autophagy, inhibited | protein binding: ATPIF1 (disrupted) | note: inhibits phosphorylation of downstream proteins | PMID 35895804
- Y246 phosphorylation: KKKLYCIyVAIGQKR | domain ATP-synt_ab | function: molecular association, regulation; phosphorylation | process: carcinogenesis, induced; cell growth, induced; apoptosis, inhibited; autophagy, inhibited | protein binding: ATPIF1 (disrupted) | note: inhibits phosphorylation of downstream proteins | PMID 35895804
- K506 acetylation: LEPSKITkFENAFLS | domain ATP-synt_ab_C | process: cell growth, inhibited | note: tumor growth inhibited (increased in K506/531R mutant) | PMID 32002124
- K531 acetylation: GTIRADGkISEQSDA | domain ATP-synt_ab_C | process: cell growth, inhibited | note: tumor growth inhibited (increased in K506/531R mutant) | PMID 32002124

Protein type: EC 3.6.3.14; Energy Metabolism - oxidative phosphorylation; Hydrolase; Membrane protein, integral; Mitochondrial; Transporter
UniProt: P25705
